Organism: Streptococcus pneumoniae TIGR4
Source: RegPrecise 3
Regulator type: RNA regulatory element
Size: 4 genes in 1 operons
Method: comparative genomics reconstruction; positions are relative to the first gene's start codon

Regulated operons:
- SP_0565-rimL-SP_0567-valS. Element: TAGAGCCATTAGAGG... at -371 (score 57.9). Genes: SP_0565: Conserved protein/domain typically associated with flavoprotein oxygenases, DIM6/NTAB family, putative; rimL (SP_0566): Acetyltransferase (EC 2.3.1.-); SP_0567: Shikimate kinase; valS (SP_0568): Valyl-tRNA synthetase (EC 6.1.1.9).

Regulon: T-box(Val) regulon
Biological process: Amino acid metabolism
Effector: Val-tRNA
Regulator family: RF00230
Regulog: T-box(Val) - Streptococcaceae
